acetylation and deacetylation of rela in nucleus

Organism: Homo sapiens
Source: BioCarta (as imported by the Pathway Interaction Database) relapathway

Steps (the source gives no order; links and order are inferred where one step's product is used by another):

(1) Transport
Reaction: NF-kappa-B {form 2} [cytoplasm] => NF-kappa-B {form 2} [nucleus]
Where:
  NF-kappa-B {form 2} = complex of p50, RELA
Next: step 6, step 2

(2) Complex assembly
Reaction: NF-kappa-B {form 2} + p300/CBP {form 1} => p300/CBP/RELA/p50 {active}
Takes place in: nucleus
Where:
  p300/CBP {form 1} = complex of histone acetyltransferase (CREBBP), p300 (EP300)
  p300/CBP/RELA/p50 {active} = complex of p300 (EP300), p50, RELA {active}, histone acetyltransferase (CREBBP)
Next: step 4, step 3

(3)
Reaction: p300/CBP/RELA/p50 {active} => NF-kappa-B {form 2}
Takes place in: nucleus
Catalysed by: HDAC3
Next: step 6, step 2

(4) Gene expression
Product: I-kappa-B-alpha (NFKBIA)
Takes place in: cytoplasm
Activators (+): p300/CBP/RELA/p50 {active} [nucleus]
Next: step 5

(5) Transport
Reaction: I-kappa-B-alpha (NFKBIA) [cytoplasm] => I-kappa-B-alpha (NFKBIA) [nucleus]
Next: step 6

(6) Complex assembly
Reaction: NF-kappa-B {form 2} + I-kappa-B-alpha (NFKBIA) => I-kappa-B-alpha/RELA/p50
Takes place in: nucleus
Where:
  I-kappa-B-alpha/RELA/p50 = complex of RELA, I-kappa-B-alpha (NFKBIA), p50
Next: step 7

(7) Transport
Reaction: I-kappa-B-alpha/RELA/p50 [nucleus] => I-kappa-B-alpha/RELA/p50 [cytoplasm]

(8)
Reaction: HDAC3 => HDAC3 {inactive}
Takes place in: nucleus
Catalysed by: Trichostatin

Members (5): CREBBP, EP300, HDAC3, NFKBIA, RELA